Organism: Homo sapiens

Ligands in cell-cell communication lists:
1. APP (Amyloid-beta precursor protein): listed by CellChatDB v2, CellPhoneDB v5, CellTalkDB, Cellinker (via LIANA), EMBRACE (via LIANA), ICELLNET v2, LIANA consensus, LRdb, NicheNet v1, NicheNet v2, OmniPath ligrecextra, Ramilowski 2015, connectomeDB2020, iTALK; APP signalling; cell-cell contact; Signaling by Amyloid-beta precursor protein; ligand-receptor; Cytokine: TNF; plasma membrane; secreted ligand; literature supported; predicted; PMID 33075465, 19225519
2. TNF (Tumor necrosis factor): listed by Baccin 2019 (via LIANA), CellTalkDB, Cellinker (via LIANA), EMBRACE (via LIANA), HPMR (via LIANA), LIANA consensus, LRdb, NicheNet v1, NicheNet v2, OmniPath ligrecextra, Ramilowski 2015, Raredon 2019, connectomeDB2020, iTALK; plasma membrane; secreted ligand; literature supported; stimulation; TNF; PMID 9714541
3. PI16 (Peptidase inhibitor 16): listed by CellPhoneDB v5, Cellinker (via LIANA), ICELLNET v2, LIANA consensus, NicheNet v2, OmniPath ligrecextra; ligand-receptor; Cytokine: TNF; PMID 35922511, 32589946
4. MPIG6B (Megakaryocyte and platelet inhibitory receptor G6b): listed by Cellinker (via LIANA), NicheNet v2
5. APP+BACE1: listed by Baccin 2019 (via LIANA)
6. Arachidonic acid: listed by MetaLinksDB; metabolite activation; score 900
7. Eicosapentaenoic acid: listed by MetaLinksDB; metabolite activation; score 900
8. Linoleic acid: listed by MetaLinksDB; metabolite activation; score 900
9. Linolenelaidic acid: listed by MetaLinksDB; metabolite activation; score 900
10. Palmitic acid: listed by MetaLinksDB; metabolite activation; score 900
11. Sulfate: listed by MetaLinksDB; metabolite binding; score 800
12. alpha-Linolenic acid: listed by MetaLinksDB; metabolite activation; score 900

Receptor: TNFRSF21
Protein name: Tumor necrosis factor receptor superfamily member 21